Reaction: NAD+ + Bilirubin <-> NADH + H+ + Biliverdin (SABIO-RK)

Cavia porcellus: biliverdin reductase (EC 1.3.1.24). Source: Biliverdin reductase of guinea pig liver (PMID 4378982).
  - NADH + Biliverdin + H+ => NAD+ + Bilirubin; tissue liver; rate law Michaelis-Menten; pH 7.4, 22 °C; concentration(NADH) 0.001 M, concentration(Biliverdin) 6e-07 to 1e-05 M, Km(Biliverdin) 6e-07 to 1.4e-06 M
  - NADH + H+ + Biliverdin => Bilirubin + NAD+; tissue liver; rate law Michaelis-Menten; pH 7.4, 22 °C; Km(NADH) 0.00024 M, concentration(NADH) 4e-05 to 0.01 M, concentration(Biliverdin) 3e-05 M
Homo sapiens: biliverdin reductase (EC 1.3.1.24), BLVRB (P30043). Source: Biliverdin-IX alpha reductase and biliverdin-IX beta reductase from human liver. Purification and characterization (PMID 7929092).
  - H+ + Biliverdin + NADH => NAD+ + Bilirubin; tissue liver; 37 °C; concentration(Biliverdin) 2e-06 M, Km(NADH) 0.0056 M, concentration(unknown compound) 0.0001333 to 0.0002 mg/ml
  - Biliverdin + NADH + H+ => Bilirubin + NAD+; tissue liver; 37 °C; concentration(unknown compound) 0.0001333 to 0.0002 mg/ml, Km(NADH) 0.0082 M, concentration(Biliverdin) 2e-06 M
Homo sapiens: biliverdin reductase (EC 1.3.1.24), BLVRA (P53004). Source: Biliverdin-IX alpha reductase and biliverdin-IX beta reductase from human liver. Purification and characterization (PMID 7929092).
  - H+ + Biliverdin + NADH => Bilirubin + NAD+; tissue liver; 37 °C; concentration(unknown compound) 0.0001333 to 0.0002 mg/ml, Km(NADH) 0.0079 M, concentration(Biliverdin) 2e-06 M
  - Biliverdin + NADH + H+ => Bilirubin + NAD+; tissue liver; 37 °C; concentration(Biliverdin) 2e-06 M, Km(NADH) 0.0234 M, concentration(unknown compound) 0.0001333 to 0.0002 mg/ml
Rattus norvegicus: biliverdin reductase (EC 1.3.1.24), Blvra (P46844). Source: Crystal structure of rat biliverdin reductase (PMID 11224565).
  - Biliverdin + H+ + NADH => NAD+ + Bilirubin; tissue liver; rate law Michaelis-Menten; recombinant; pH 7, 25 °C; concentration(Biliverdin) 5e-06 M, Km(NADH) 0.0001 M, Vmax 1.5e-05 mol s^-1 g^-1
  - NADH + Biliverdin + H+ => NAD+ + Bilirubin; tissue liver; concentration(Biliverdin) 5e-06 M, Km(NADH) 0.00065 M, Vmax 1.133e-05 mol s^-1 g^-1
  - NADH + Biliverdin + H+ => Bilirubin + NAD+; tissue liver; concentration(Biliverdin) 5e-06 M, Km(NADH) 0.001 M, Vmax 1.133e-05 mol s^-1 g^-1
  - Biliverdin + NADH + H+ => NAD+ + Bilirubin; tissue liver; Vmax 3e-06 mol s^-1 g^-1, Km(NADH) 0.0041 M, concentration(Biliverdin) 5e-06 M
  - Biliverdin + NADH + H+ => NAD+ + Bilirubin; tissue liver; specific enz. activity 1.5e-05 mol s^-1 g^-1, concentration(NADH) 0.001 M, concentration(Biliverdin) 5e-06 M
  - H+ + NADH + Biliverdin => NAD+ + Bilirubin; tissue liver; concentration(NADH) 0.001 M, concentration(Biliverdin) 5e-06 M, specific enz. activity 1.5e-05 mol s^-1 g^-1
  - Biliverdin + NADH + H+ => Bilirubin + NAD+; tissue liver; concentration(Biliverdin) 5e-06 M, specific enz. activity 1.483e-05 mol s^-1 g^-1, concentration(NADH) 0.001 M
Rattus norvegicus: biliverdin reductase (EC 1.3.1.24), Blvra (P46844). Source: Purification and characterization of biliverdin reductase from rat liver (PMID 7217067).
  - NADH + H+ + Biliverdin => NAD+ + Bilirubin; tissue liver; rate law Michaelis-Menten; pH 7, 25 °C; concentration(Biliverdin) 0 to 5e-06 M, concentration(unknown compound) 0.00015 to 0.0002 mg/ml, Vmax 4.052e-05 mol s^-1 g^-1, Km(Biliverdin) 5e-06 M, concentration(NADH) 0.001 M
  - Biliverdin + NADH + H+ => NAD+ + Bilirubin; tissue liver; rate law Michaelis-Menten; pH 7, 25 °C; Km(NADH) 0.00027 M, Vmax 4.052e-05 mol s^-1 g^-1, concentration(Biliverdin) 5e-06 M, concentration(unknown compound) 0.00015 to 0.0002 mg/ml, concentration(NADH) 0 to 0.01 M
Salmo salar: biliverdin reductase (EC 1.3.1.24).
  - NADH + H+ + Biliverdin => Bilirubin + NAD+; rate law Michaelis-Menten; pH 7, 37 °C; concentration(Biliverdin) 1e-05 M, concentration(unknown compound) 0.075 mg/ml, Km(NADH) 0.000545 M, concentration(NADH) 0.0001 to 0.001 M
  - H+ + Biliverdin + NADH => NAD+ + Bilirubin; rate law Michaelis-Menten; pH 7, 37 °C; concentration(NADH) 0.001 M, concentration(Biliverdin) 1e-06 to 1e-05 M, Km(Biliverdin) 6.8e-06 M, concentration(unknown compound) 0.075 mg/ml